Automatic matches of the figure's words to Homo sapiens gene names (unchecked): EGFR, SRC, SMAD2, SMAD3

Caption: Signaling mechanisms of epidermal growth factor receptor (EGFR) transactivation in renal fibrosis. Upon stimulation with G protein-coupled receptor (GPCR) ligands (i.e., angiotension II), some intracellular events. Including activation of Src and protein kinase C (PKC), production of reactive oxygen species (ROS) and influx of calcium are initiated. Src can directly induce EGFR phosphorylation/activation via a ligand-independent mechanism. Src and other intracellular signaling molecules can also induce EGFR transactivation via a ligand dependent mechanism involving activation of MMPs and subsequent cleavage of proEGFR ligands to release their soluble forms. These soluble ligands bind to EGFR and induce its dimerization and activation, which, in turn, sequentially activates the ERK1/2, production of TGF-β1 and activation of TGF-β signaling pathway.
Paper: Role of Receptor Tyrosine Kinase Signaling in Renal Fibrosis. Feng Liu, et al. Int J Mol Sci. 2016 Jun;17(6):972. PMC4926504, F1
Pathway figure: Signaling mechanisms of epidermal growth factor receptor (EGFR) transactivation in renal fibrosis
